Text mining of the figure suggests these Homo sapiens genes: IL3RA, JAK2, STAT5A, LIN28B, ADAR

Caption: The diagram illustrates the immune exchange pathway mediated by ADAR1, a dsRNA A-to-I editing transformation modulating enzyme. In blast crisis CML, progenitors exhibit elevated levels of IFNγR1 and IL-3 Rα that can be activated by the JAK2 signalling pathway. Furthermore, the JAK2/STAT signalling pathway enhances ADAR1-mediated dsRNA editing. Amplification of BCR-ABL1 serves as a biomarker for blast crisis transformation simulating JAK2 activation, promoting self-renewal of progenitors through upregulation of LIN28B expression while impairing let-7 miRNA biogenesis. There exists a mechanistic relationship between oncogenic signalling pathways driven by inflammatory cytokines and malignant reprogramming of progenitors driven by dsRNA editing
Paper: The role of dsRNA A-to-I editing catalyzed by ADAR family enzymes in the pathogeneses. Wanqing Liu, et al. RNA Biol. 2024 Oct 24;21(1). PMC11520539, F3
Pathway figure: Diagram illustrates the immune exchange pathway mediated by ADAR1, a dsRNA A-to-I editing transformation modulating enzyme
